Tabersonine (cpd06139) in ModelSEED biochemistry

formula C21H25N2O2, charge 1, mass 336.0; SMILES CC[C@]12C=CC[NH+]3CC[C@]4(C(=C(C(=O)OC)C1)Nc1ccccc14)[C@@H]32; InChIKey FNGGIPWAZSFKCN-ACRUOGEOSA-O

Synonyms: (-)-tabersonine; methyl 2,3,6,7-tetradehydro-5alpha,12beta,19alpha-aspidospermidin-9-ium-3-carboxylate; tabersonine cation; tabersonine(1+); tabersoninium; tabersoninium cation

KEGG C09244; MetaCyc TABERSONINE; ChEBI 57893

Formed in:
- H+ + Stemmadenine <=> H2O + Tabersonine (rxn04084)
- Strictosidine aglycone <=> Tabersonine (rxn46658)
- dihydroprecondylocarpine acetate <=> Acetate + H+ + Tabersonine (rxn54502)
- dehydrosecodine <=> Tabersonine (rxn59266)
Consumed in:
- NADPH + O2 + H+ + Tabersonine => H2O + NADP + 16-Hydroxytabersonine (rxn04086, EC 1.14.13.73)
- NADPH + O2 + H+ + Tabersonine => H2O + NADP + Lochnericine (rxn04097)
- O2- + Tabersonine => Horhammericine (rxn04099)
- H2O + Tabersonine <=> Minovincinine (rxn04100)
- Tabersonine => 19-Hydroxytabersonine (rxn04103)
- Tabersonine => Lochnerinine (rxn04115)
- Tabersonine => Horhammericine (rxn06988)
- O2 + Tabersonine + Reduced flavin <=> H2O + H+ + Flavin + (3R)-3-hydroxy-1,2-didehydro-2,3-dihydrotabersonine (rxn42925)
- O2 + Tabersonine + Reduced flavin <=> H2O + Flavin (rxn48271, EC 1.14.14.103)
- O2 + Tabersonine + reduced [NADPH--hemoprotein reductase] <=> H2O + H+ + 16-Hydroxytabersonine + oxidized [NADPH--hemoprotein reductase] (rxn48886)
- O2 + Tabersonine + reduced [NADPH--hemoprotein reductase] <=> H2O + H+ + (3R)-3-hydroxy-1,2-didehydro-2,3-dihydrotabersonine + oxidized [NADPH--hemoprotein reductase] (rxn53809)
- O2 + Tabersonine + reduced [NADPH--hemoprotein reductase] <=> H2O + H+ + (-)-(R)-19-hydroxytabersonine + oxidized [NADPH--hemoprotein reductase] (rxn54976)
- O2 + Tabersonine + reduced [NADPH--hemoprotein reductase] <=> H2O + H+ + lochnericine + oxidized [NADPH--hemoprotein reductase] (rxn54979)